Ortholog: 2-oxo-3-(phosphooxy)propyl 3-oxoalkanoate synthase
KEGG ortholog K22463
Symbol: afsA
EC: 2.3.1.277

Reactions catalysed
* 3-Oxoacyl-[acyl-carrier protein] + Glycerone phosphate <=> (4-Alkanoyl-5-oxo-2,5-dihydrofuran-3-yl)methyl phosphate + H2O + Acyl-carrier protein (R13418)

Functional classification
* KEGG Orthology (KO) > Not Included in Pathway or Brite > Unclassified: metabolism > Enzymes with EC numbers
* Enzymes > 2. Transferases > 2.3  Acyltransferases > 2.3.1  Transferring groups other than aminoacyl groups > 2.3.1.277  phosphorylated butenolide synthase

References
* Horinouchi S et al. Nucleotide sequence and transcriptional analysis of the Streptomyces griseus gene (afsA) responsible for A-factor biosynthesis. J Bacteriol 171:1206-10 (1989) PMID:2492509
* Kato JY et al. Biosynthesis of gamma-butyrolactone autoregulators that switch on secondary metabolism and morphological development in Streptomyces. Proc Natl Acad Sci U S A 104:2378-83 (2007) PMID:17277085
